Grm7 (glutamate metabotropic receptor 7)
Rattus norvegicus, PhosphoSitePlus regulatory sites

Protein type: GPCR, family 3; Membrane protein, integral; Membrane protein, multi-pass; Receptor, GPCR
UniProt: P35400

Modified sites with a known effect (2):
- S862 phosphorylation: NVQKRKRsFKAVVTA | function: molecular association, regulation; receptor internalization, inhibited | process: endocytosis, inhibited | protein binding: Calmodulin (disrupted) | PMID 12021391; 23612982
- K889 sumoylation: DRPNGEAkTELCENV | function: sumoylation | process: endocytosis, altered | PMID 26631532
